MNXR102465: Pseudoecgonine CoA transferase (ER)

Reaction: Pseudoecgonyl-CoA (MNXM1104762) + diphosphate (MNXM11) + AMP (MNXM728294) = Pseudoecgonine (MNXM1106115) + 3 H(+) (MNXM1) + ATP (MNXM3) + CoA (MNXM727276)
Mass and charge balanced.

The same reaction in each source database:
- BiGG PECGONCOATr (Pseudoecgonine CoA transferase (ER)): AMP C10H12N5O7P + Pseudoecgonyl-CoA + Diphosphate = Coenzyme A + H+ + ATP C10H12N5O13P3 + Pseudoecgonine
- VMH PECGONCOATr: ATP + h + Coenzyme A + pseudoecgonine => AMP + Diphosphate + Pseudoecgonyl-CoA
